L-threonine biosynthesis in Deinococcus radiodurans (strain ATCC 13939 / DSM 20539 / JCM 16871 / CCUG 27074 / LMG 4051 / NBRC 15346 / NCIMB 9279 / VKM B-1422 / R1)

Class: Amino-acid biosynthesis

Sub-pathway: L-threonine from L-aspartate
Step 4 of 5: Homoserine kinase, gene thrB (DR_2390), UniProt Q9RRU5, EC 2.7.1.39
  L-homoserine + ATP = O-phospho-L-homoserine + ADP + H(+) [RHEA:13985]
  Location: Cytoplasm
  Function: Catalyzes the ATP-dependent phosphorylation of L-homoserine to L-homoserine phosphate.
  Evidence for the pathway: by sequence model
